Ligand: RGF2
Organism: Arabidopsis thaliana

Receptors in cell-cell communication lists:
- AT3G24240: listed by PlantPhoneDB; from literature
- AT4G26540: listed by PlantPhoneDB; from STRING; from literature
- AT5G48940: listed by PlantPhoneDB; from literature